Ripk3 (receptor-interacting serine-threonine kinase 3)
Mus musculus, PhosphoSitePlus kinase-substrate dataset

Notation: residue and position, then seven residues on each side, with modifiable residues in lower case

Substrates (6):
- Prkaa2 (protein kinase, AMP-activated, alpha 2 catalytic subunit): T172 sDGEFLRtsCGsPNY in Pkinase (in vivo, human kinase)
- Camk2d (calcium/calmodulin-dependent protein kinase II, delta): T287 sMMHRQEtVDCLkkF (in vivo)
- Prkaa1 (protein kinase, AMP-activated, alpha 1 catalytic subunit): T183 sDGEFLRtsCGsPNY in Pkinase (in vivo, human kinase); T183 sDGEFLRtsCGsPNY in Pkinase (in vitro)
- Stat1 (signal transducer and activator of transcription 1): S727 tDNLLPMsPEEFDEM in STAT1_TAZ2bind (in vivo, human kinase)
- Mlkl (mixed lineage kinase domain-like): T349 TQNsIsRtAKSTKAE in PK_Tyr_Ser-Thr (in vivo, human kinase); S345 ELSKTQNsIsRtAKS in PK_Tyr_Ser-Thr (in vivo, human kinase); S347 SKTQNsIsRtAKSTK in PK_Tyr_Ser-Thr (in vivo, human kinase); T349 TQNsIsRtAKSTKAE in PK_Tyr_Ser-Thr (in vitro); S345 ELSKTQNsIsRtAKS in PK_Tyr_Ser-Thr (in vivo and in vitro); S347 SKTQNsIsRtAKSTK in PK_Tyr_Ser-Thr (in vitro)
- Ripk3 (receptor-interacting serine-threonine kinase 3): S232 AELVDKtsLIRETVC in Pkinase (in vivo, human kinase); T231 EAELVDKtsLIRETV in Pkinase (in vivo, human kinase); S165 KLADFGLsTFQGGSQ in Pkinase (in vivo, human kinase); S232 AELVDKtsLIRETVC in Pkinase (in vivo and in vitro); T231 EAELVDKtsLIRETV in Pkinase (in vivo and in vitro)
